CTS2 contains both exo- and endochitinase activities in vitro
Organism: Saccharomyces cerevisiae S288C
Type: Gene Ontology causal activity model

Activities:
1. exochitinase activity, enabled by CTS2 [PMID 37150231]
2. endochitinase activity, enabled by CTS2 [PMID 37150231]

Gene products: CTS2